Organism: Homo sapiens
Cofactors: 3 Magnesium
EC: 2.5.1.-; 2.5.1.1; 2.5.1.29; 2.5.1.10
Copies in the complex: 6

## Function
Catalyzes the trans-addition of the three molecules of IPP onto DMAPP to form geranylgeranyl pyrophosphate, an important precursor of carotenoids and geranylated proteins.

## Reactions catalysed
Geranyl-PP + Isopentenyl pyrophosphate => Farnesyl pyrophosphate + Pyrophosphate
Dimethylallylpyrophosphate + Isopentenyl pyrophosphate => Geranyl-PP + Pyrophosphate

Enzyme or complex: Geranylgeranyl pyrophosphate synthase (GGPS1, UniProt O95749)